Acetylcysteine (part 19 of 23)
Homo sapiens, Comparative Toxicogenomics Database, MeSH D000111

- Acetylcysteine inhibits the reaction [ethylene dichloride results in decreased positive regulation of cell population proliferation], in Jurkat Cells (PMID 23559643)
- Acetylcysteine inhibits the reaction [[[Glyphosate results in increased abundance of Reactive Oxygen Species] which results in decreased abundance of Calcium] which results in increased positive regulation of cell population proliferation], in Skin, Keratinocytes, Cell Line (PMID 24073338)
- Acetylcysteine inhibits the reaction [Methylene Chloride results in decreased positive regulation of cell population proliferation], in Jurkat Cells (PMID 23559643)
- Acetylcysteine inhibits the reaction [osimertinib results in decreased positive regulation of cell population proliferation], in Lung, Cell Line, Tumor (PMID 28237877)
- Acetylcysteine inhibits the reaction [Tetrachloroethylene results in decreased positive regulation of cell population proliferation], in Jurkat Cells (PMID 23559643)
- Acetylcysteine inhibits the reaction [[TNFSF10 protein co-treated with bakuchiol] results in decreased positive regulation of cell population proliferation], in HCT116 Cells (PMID 27033605)
- Acetylcysteine inhibits the reaction [[TNFSF10 protein co-treated with bakuchiol] results in decreased positive regulation of cell population proliferation], in HT29 Cells (PMID 27033605)
- Acetylcysteine inhibits the reaction [Trichloroethylene results in decreased positive regulation of cell population proliferation], in Jurkat Cells (PMID 23559643)
- Acetylcysteine results in decreased positive regulation of cell population proliferation, in Lung, Cell Line, Tumor (PMID 7491977)
- Acetylcysteine inhibits the reaction [gingerenone A results in increased positive regulation of cellular senescence], in Breast, MCF-7 Cells (PMID 35326237)
- Acetylcysteine promotes the reaction [[S-(1,2-dichlorovinyl)cysteine co-treated with Colforsin] results in increased positive regulation of chromosome condensation], in Trophoblasts, Cell Line (PMID 37544576)
- Acetylcysteine inhibits the reaction [Oxygen deficiency promotes the reaction [HBEGF protein mutant form results in increased positive regulation of cysteine-type endopeptidase activity involved in apoptotic process]], in Heart, Myoblasts, Cell Line (PMID 19193634)
- Acetylcysteine inhibits the reaction [platycodin D results in increased positive regulation of cysteine-type endopeptidase activity involved in apoptotic process], in Cell Line, Tumor (PMID 18804340)
- Acetylcysteine inhibits the reaction [[Pentachlorophenol co-treated with copper-1,10-phenanthroline] results in increased positive regulation of cysteine-type endopeptidase activity involved in apoptotic signaling pathway], in Hepatocytes, Cell Line (PMID 30590774)
- Acetylcysteine inhibits the reaction [Aristolochic Acids results in increased positive regulation of cysteine-type endopeptidase activity involved in execution phase of apoptosis], in Kidney Tubules, Epithelial Cells, Cell Line (PMID 24792323)
- Acetylcysteine inhibits the reaction [chelerythrine results in increased positive regulation of cysteine-type endopeptidase activity involved in execution phase of apoptosis], in Neural Stem Cells, Cell Line, Tumor (PMID 26124276)
- Acetylcysteine inhibits the reaction [1-Methyl-4-phenylpyridinium promotes the reaction [Hydrogen Peroxide results in increased positive regulation of cytosolic calcium ion concentration]], in Neural Stem Cells, Cell Line, Tumor (PMID 27957685)
- Acetylcysteine inhibits the reaction [dendrophenol results in increased positive regulation of DNA catabolic process], in Skin, Epithelial Cells, Cell Line, Tumor (PMID 32229109)
- Acetylcysteine inhibits the reaction [Patulin results in increased positive regulation of endoplasmic reticulum stress-induced intrinsic apoptotic signaling pathway], in HCT116 Cells (PMID 25577197)
- Acetylcysteine inhibits the reaction [3,4,5,3',4'-pentachlorobiphenyl results in increased positive regulation of epithelial to mesenchymal transition], in Hepatocytes, Cell Line, Tumor (PMID 28284859)
- Acetylcysteine inhibits the reaction [Aluminum Chloride results in increased positive regulation of ERK1 and ERK2 cascade], in HT29 Cells (PMID 31971835)
- Acetylcysteine inhibits the reaction [Aristolochic Acids results in increased positive regulation of ERK1 and ERK2 cascade], in Kidney Tubules, Epithelial Cells, Cell Line (PMID 24792323)
- Acetylcysteine inhibits the reaction [Mercuric Chloride inhibits the reaction [IL2 protein results in increased positive regulation of ERK1 and ERK2 cascade]], in T-Lymphocytes, Cell Line (PMID 22910795)
- Acetylcysteine inhibits the reaction [Chlorine results in increased positive regulation of execution phase of apoptosis], in A549 Cells (PMID 35065218)
- Acetylcysteine inhibits the reaction [2,3,5-trichloro-6-phenyl-(1,4)benzoquinone results in increased positive regulation of extrinsic apoptotic signaling pathway via death domain receptors], in Hep G2 Cells (PMID 26451628)
- Acetylcysteine inhibits the reaction [Dichlorodiphenyl Dichloroethylene results in decreased positive regulation of glutathione biosynthetic process], in Hep G2 Cells (PMID 25263748)
- Acetylcysteine results in increased positive regulation of glutathione biosynthetic process, in Kidney Tubules, Proximal, Epithelial Cells, Cell Line, Transformed (PMID 30719927)
- [Acetylcysteine results in increased positive regulation of glutathione biosynthetic process] inhibits the reaction [Heptachlor results in decreased abundance of Glutathione], in Kidney Tubules, Proximal, Epithelial Cells, Cell Line, Transformed (PMID 30719927)
- [Acetylcysteine results in increased positive regulation of glutathione biosynthetic process] inhibits the reaction [Heptachlor results in increased abundance of Reactive Oxygen Species], in Kidney Tubules, Proximal, Epithelial Cells, Cell Line, Transformed (PMID 30719927)
- Acetylcysteine inhibits the reaction [Dichlorodiphenyl Dichloroethylene results in decreased positive regulation of glutathione peroxidase activity], in Hep G2 Cells (PMID 25263748)
- Acetylcysteine results in decreased positive regulation of glutathione peroxidase activity, in Erythrocytes (PMID 24577230)
- Acetylcysteine inhibits the reaction [[Curcumin results in increased positive regulation of hydrogen peroxide biosynthetic process] which results in increased secretion of Hydrogen Peroxide], in Monocytes, Cell Line (PMID 18357586)
- Acetylcysteine inhibits the reaction [osimertinib results in increased positive regulation of hydrogen peroxide biosynthetic process], in Lung, Cell Line, Tumor (PMID 28237877)
- Acetylcysteine inhibits the reaction [tributyltin results in increased positive regulation of insulin secretion involved in cellular response to glucose stimulus], in Islets of Langerhans (PMID 28180948)
- Acetylcysteine inhibits the reaction [2-(4-amino-3-methylphenyl)-5-fluorobenzothiazole results in increased positive regulation of JNK cascade], in Breast, Cell Line, Tumor (PMID 25781201)
- Acetylcysteine inhibits the reaction [Phytochemicals results in increased positive regulation of JNK cascade], in HeLa Cells (PMID 25305377)
- Acetylcysteine inhibits the reaction [sodium arsenite results in increased positive regulation of keratinocyte migration], in HaCaT Cells (PMID 39490166)
- Acetylcysteine inhibits the reaction [sodium arsenite results in increased positive regulation of keratinocyte proliferation], in HaCaT Cells (PMID 39490166)
- Acetylcysteine inhibits the reaction [Particulate Matter results in increased positive regulation of leukocyte cell-cell adhesion], in U937 Cells, A549 Cells (PMID 29329563)
- Acetylcysteine inhibits the reaction [Antimony results in increased positive regulation of lipid catabolic process], in Kidney Cortex, Kidney Tubules, Proximal, Epithelial Cells, Cell Line (PMID 38097005)
- Acetylcysteine inhibits the reaction [Nanotubes, Carbon results in increased positive regulation of lipid storage], in Aorta, Muscle, Smooth, Vascular, Myocytes, Smooth Muscle, Cells, Cultured (PMID 31047983)
- Acetylcysteine inhibits the reaction [sodium arsenite results in increased positive regulation of lipid storage], in THP-1 Cells, Macrophages (PMID 31150806)
- Acetylcysteine inhibits the reaction [[Chloroquine co-treated with dactolisib] results in increased positive regulation of lysosomal membrane permeability], in Brain, Cell Line, Tumor, Lysosomes (PMID 23151917)
- Acetylcysteine inhibits the reaction [Tetradecanoylphorbol Acetate results in increased positive regulation of megakaryocyte differentiation], in Erythroblasts, Cell Line, Tumor (PMID 20523355)
- Acetylcysteine inhibits the reaction [THPO protein results in increased positive regulation of megakaryocyte differentiation], in Hematopoietic Stem Cells, Cells, Cultured (PMID 20523355)
- Acetylcysteine inhibits the reaction [Potassium Dichromate results in increased positive regulation of membrane permeability], in HaCaT Cells (PMID 37146930)
- Acetylcysteine inhibits the reaction [Biological Products results in decreased positive regulation of mitochondrial membrane potential], in Mammary Glands, Human, Cell Line, Tumor (PMID 28219700)
- Acetylcysteine inhibits the reaction [dicrotophos results in decreased positive regulation of mitochondrial membrane potential], in Hep G2 Cells (PMID 28302478)
- Acetylcysteine inhibits the reaction [quinocetone results in decreased positive regulation of mitochondrial membrane potential], in Hep G2 Cells (PMID 28343033)
- [Acetylcysteine results in decreased abundance of Reactive Oxygen Species] inhibits the reaction [N1-(n-butyl)-7-azaisoindigo results in decreased positive regulation of mitochondrial membrane potential], in Cell Line, Tumor (PMID 20865757)
- Acetylcysteine inhibits the reaction [sodium arsenite results in decreased positive regulation of mitochondrion organization], in Kidney Tubules, Proximal, Epithelial Cells, Cell Line (PMID 26404762)
- Acetylcysteine inhibits the reaction [bisphenol A results in increased positive regulation of mitotic cell cycle], in Precursor Cells, B-Lymphoid, Cell Line, Tumor (PMID 32023790)
- Acetylcysteine promotes the reaction [bisphenol F results in increased positive regulation of mitotic cell cycle], in Precursor Cells, B-Lymphoid, Cell Line, Tumor (PMID 32023790)
- Acetylcysteine results in increased positive regulation of mitotic cell cycle, in Precursor Cells, B-Lymphoid, Cell Line, Tumor (PMID 32023790)
- Acetylcysteine inhibits the reaction [mancozeb results in decreased positive regulation of mitotic cell cycle phase transition], in Lymphocytes, Cells, Cultured (PMID 27235710)
- Acetylcysteine inhibits the reaction [3-monochloropropane-1, 2 diol ester results in increased positive regulation of necroptotic process], in Hep G2 Cells (PMID 38408632)
- Acetylcysteine inhibits the reaction [[Selenium deficiency co-treated with bisphenol A] results in increased positive regulation of necroptotic process], in Pulmonary Artery, Endothelial Cells, Cell Line (PMID 37422542)
- Acetylcysteine inhibits the reaction [chelerythrine results in increased positive regulation of necrotic cell death], in Neural Stem Cells, Cell Line, Tumor (PMID 26124276)
- Acetylcysteine inhibits the reaction [brazilin results in increased positive regulation of NF-kappaB transcription factor activity], in Tongue, Epithelial Cells, Cell Line, Tumor (PMID 28063998)
- Acetylcysteine inhibits the reaction [Cadmium Chloride results in increased positive regulation of NF-kappaB transcription factor activity], in Kidney Tubules, Proximal, Epithelial Cells, Cell Line, Transformed (PMID 35122928)
- Acetylcysteine inhibits the reaction [IL1B protein results in increased positive regulation of NF-kappaB transcription factor activity], in Stomach, Cell Line, Tumor (PMID 27393034)
- Acetylcysteine inhibits the reaction [nickel chloride results in increased positive regulation of NF-kappaB transcription factor activity], in Lung, Epithelial Cells, Cell Line, Tumor (PMID 26026961)
- Acetylcysteine inhibits the reaction [sodium arsenite affects positive regulation of NF-kappaB transcription factor activity], in Kidney Tubules, Proximal, Epithelial Cells, Cell Line (PMID 24961358)
- Acetylcysteine promotes the reaction [IL1A protein results in increased positive regulation of NF-kappaB transcription factor activity], in Lung, Cell Line, Tumor (PMID 7476933)
- Acetylcysteine promotes the reaction [TNF protein results in increased positive regulation of NF-kappaB transcription factor activity], in Lung, Cell Line, Tumor (PMID 7476933)
- Acetylcysteine results in decreased positive regulation of NF-kappaB transcription factor activity, in Lung, Cell Line, Tumor (PMID 7491977)
- Acetylcysteine inhibits the reaction [brazilin results in increased positive regulation of NIK/NF-kappaB signaling], in Tongue, Epithelial Cells, Cell Line, Tumor (PMID 28063998)
- Acetylcysteine inhibits the reaction [[brazilin results in increased positive regulation of NIK/NF-kappaB signaling] which affects the localization of RELA protein], in Tongue, Epithelial Cells, Cell Line, Tumor (PMID 28063998)
- Acetylcysteine inhibits the reaction [mancozeb results in increased positive regulation of NIK/NF-kappaB signaling], in Lymphocytes, Cells, Cultured (PMID 27235710)
- Acetylcysteine inhibits the reaction [[mancozeb results in increased positive regulation of NIK/NF-kappaB signaling] which affects the localization of RELA protein], in Lymphocytes, Cells, Cultured (PMID 27235710)
- Acetylcysteine inhibits the reaction [potassium perchlorate results in increased positive regulation of nitric oxide biosynthetic process], in Trophoblasts, Cell Line, Tumor (PMID 29673971)
- Acetylcysteine inhibits the reaction [[Cadmium Chloride co-treated with Lipopolysaccharides] results in increased positive regulation of NLRP3 inflammasome complex assembly], in Human Umbilical Vein Endothelial Cells (PMID 26809137)
- Acetylcysteine inhibits the reaction [Cadmium Chloride results in increased positive regulation of organelle assembly], in Caco-2 Cells, Lysosomes (PMID 34580807)
- Acetylcysteine inhibits the reaction [Patulin results in increased positive regulation of oxidative stress-induced intrinsic apoptotic signaling pathway], in HCT116 Cells (PMID 25577197)
- Acetylcysteine inhibits the reaction [2-(4-amino-3-methylphenyl)-5-fluorobenzothiazole results in increased positive regulation of p38MAPK cascade], in Breast, Cell Line, Tumor (PMID 25781201)
- Acetylcysteine inhibits the reaction [Aristolochic Acids results in increased positive regulation of p38MAPK cascade], in Kidney Tubules, Epithelial Cells, Cell Line (PMID 24792323)
- Acetylcysteine inhibits the reaction [Cadmium Chloride results in increased positive regulation of p38MAPK cascade], in Kidney Tubules, Proximal, Epithelial Cells, Cell Line, Transformed (PMID 35122928)
- Acetylcysteine inhibits the reaction [cobaltous chloride results in increased positive regulation of p38MAPK cascade], in Retinal Pigment Epithelium, Cell Line (PMID 24386346)
- Acetylcysteine inhibits the reaction [CSC-3436 results in increased positive regulation of p38MAPK cascade], in Mammary Glands, Human, Cell Line, Tumor (PMID 34599545)
- Acetylcysteine inhibits the reaction [Hydrogen Peroxide results in increased positive regulation of p38MAPK cascade], in Neural Stem Cells, Cell Line, Tumor (PMID 19038359)
- Acetylcysteine inhibits the reaction [longikaurin A results in increased positive regulation of p38MAPK cascade], in Esophagus, Epithelial Cells, Cell Line, Tumor (PMID 28801140)
- Acetylcysteine inhibits the reaction [Paraquat results in increased positive regulation of p38MAPK cascade], in A549 Cells (PMID 31381934)
- Acetylcysteine inhibits the reaction [Particulate Matter results in increased positive regulation of p38MAPK cascade], in Turbinates, Nasal Mucosa, Epithelial Cells, Cells, Cultured (PMID 32687961)
- Acetylcysteine inhibits the reaction [Phytochemicals results in increased positive regulation of p38MAPK cascade], in HeLa Cells (PMID 25305377)
- Acetylcysteine inhibits the reaction [Quercetin results in increased positive regulation of p38MAPK cascade], in MCF-7 Cells (PMID 20083342)
- Acetylcysteine inhibits the reaction [hesperetin results in increased positive regulation of programmed cell death], in Breast, Epithelial Cells, Cell Line (PMID 37487865)
- Acetylcysteine inhibits the reaction [Particulate Matter results in increased positive regulation of prostaglandin biosynthetic process], in Synovial Membrane, Fibroblasts, Cells, Cultured (PMID 28495310)
- Acetylcysteine inhibits the reaction [[Particulate Matter results in increased positive regulation of prostaglandin biosynthetic process] which results in increased chemical synthesis of Dinoprostone], in Synovial Membrane, Fibroblasts, Cells, Cultured (PMID 28495310)
- Acetylcysteine inhibits the reaction [sodium arsenite affects positive regulation of protein export from nucleus], in HEK293 Cells (PMID 23283970)
- Acetylcysteine inhibits the reaction [Docosahexaenoic Acids results in increased positive regulation of protein import into nucleus], in MCF-7 Cells (PMID 28807874)
- Acetylcysteine inhibits the reaction [[Docosahexaenoic Acids results in increased positive regulation of protein import into nucleus] which affects the localization of NFE2L2 protein], in MCF-7 Cells (PMID 28807874)
- Acetylcysteine inhibits the reaction [sulforaphane results in increased positive regulation of protein import into nucleus], in Urinary Bladder, Cell Line, Tumor (PMID 29792947)
- Acetylcysteine inhibits the reaction [[sulforaphane results in increased positive regulation of protein import into nucleus] which affects the localization of NFE2L2 protein modified form], in Urinary Bladder, Cell Line, Tumor (PMID 29792947)
- Acetylcysteine promotes the reaction [PIK3R1 protein modified form results in increased positive regulation of protein import into nucleus], in Keratinocytes, Cells, Cultured (PMID 28836394)
- Acetylcysteine promotes the reaction [[PIK3R1 protein modified form results in increased positive regulation of protein import into nucleus] which affects the localization of NFE2L2 protein], in Keratinocytes, Cells, Cultured (PMID 28836394)
- [Acetylcysteine results in decreased abundance of Reactive Oxygen Species] inhibits the reaction [Particulate Matter results in increased positive regulation of protein import into nucleus], in Nasal Septum, Epithelium, Cell Line, Tumor (PMID 27246665)
- [Acetylcysteine results in decreased abundance of Reactive Oxygen Species] inhibits the reaction [[Particulate Matter results in increased positive regulation of protein import into nucleus] which affects the localization of NFE2L2 protein], in Nasal Septum, Epithelium, Cell Line, Tumor (PMID 27246665)
- Acetylcysteine inhibits the reaction [Hydrogen Peroxide affects positive regulation of protein kinase activity], in HeLa Cells (PMID 7851416)
- Acetylcysteine promotes the reaction [Hydrogen Peroxide affects positive regulation of protein kinase activity], in HeLa Cells (PMID 7851416)
- Acetylcysteine inhibits the reaction [Phytochemicals results in decreased positive regulation of protein kinase B signaling], in HeLa Cells (PMID 25305377)
- Acetylcysteine inhibits the reaction [cobaltous chloride results in increased positive regulation of protein serine/threonine kinase activity], in Retinal Pigment Epithelium, Cell Line (PMID 24386346)
- Acetylcysteine inhibits the reaction [Reactive Oxygen Species results in increased positive regulation of protein targeting to mitochondrion], in Hep G2 Cells, Mitochondria (PMID 26884717)
- Acetylcysteine inhibits the reaction [[Reactive Oxygen Species results in increased positive regulation of protein targeting to mitochondrion] which affects the localization of TP53 protein], in Hep G2 Cells, Mitochondria (PMID 26884717)
- Acetylcysteine inhibits the reaction [piperlongumine results in increased positive regulation of pyroptosis], in Esophagus, Cell Line, Tumor (PMID 38242274)
- [4-Nitroquinoline-1-oxide co-treated with Acetylcysteine] results in increased positive regulation of reactive oxygen species biosynthetic process, in Liver, Hepatocytes, Cell Line, Tumor (PMID 32942007)
- [4-Nitroquinoline-1-oxide results in decreased susceptibility to Acetylcysteine] which results in increased positive regulation of reactive oxygen species biosynthetic process, in Hep G2 Cells (PMID 32942007)
- Acetylcysteine affects the reaction [hesperetin results in increased positive regulation of reactive oxygen species biosynthetic process], in Breast, Epithelial Cells, Cell Line (PMID 37487865)
- Acetylcysteine inhibits the reaction [[[15-deoxyprostaglandin J2 results in increased activity of PPARG protein] which results in decreased expression of SOD2 protein] which results in increased positive regulation of reactive oxygen species biosynthetic process], in Breast, Cell Line, Tumor (PMID 23964924)
- Acetylcysteine inhibits the reaction [1-Methyl-4-phenylpyridinium results in increased positive regulation of reactive oxygen species biosynthetic process], in Bone Marrow, Cell Line, Tumor (PMID 35810264)
- Acetylcysteine inhibits the reaction [(1-pentyl-1H-indol-3-yl)(2,2,3,3-tetramethylcyclopropyl)methanone results in increased positive regulation of reactive oxygen species biosynthetic process], in Decidua, Fibroblasts, Cells, Cultured (PMID 30502353)
- Acetylcysteine inhibits the reaction [2,2'-azobis(2-amidinopropane) results in increased positive regulation of reactive oxygen species biosynthetic process], in Skin, Melanocytes, Cell Line, Tumor (PMID 30555576)
- Acetylcysteine inhibits the reaction [2,3,5-trichloro-6-phenyl-(1,4)benzoquinone results in increased positive regulation of reactive oxygen species biosynthetic process], in HeLa Cells (PMID 30977640)
- Acetylcysteine inhibits the reaction [2-(4-amino-3-methylphenyl)-5-fluorobenzothiazole results in increased positive regulation of reactive oxygen species biosynthetic process], in Breast, Cell Line, Tumor (PMID 25781201)
- Acetylcysteine inhibits the reaction [2',4'-dihydroxy-6'-methoxy-3',5'-dimethylchalcone results in increased positive regulation of reactive oxygen species biosynthetic process], in MDA-MB-231 Cells (PMID 38521250)
- Acetylcysteine inhibits the reaction [27-hydroxycholesterol results in increased positive regulation of reactive oxygen species biosynthetic process], in MCF-7 Cells (PMID 27856279)
- Acetylcysteine inhibits the reaction [3,4,5,3',4'-pentachlorobiphenyl results in increased positive regulation of reactive oxygen species biosynthetic process], in Hepatocytes, Cell Line, Tumor (PMID 28284859)
- Acetylcysteine inhibits the reaction [3-monochloropropane-1, 2 diol ester results in increased positive regulation of reactive oxygen species biosynthetic process], in Hep G2 Cells (PMID 38408632)
- Acetylcysteine inhibits the reaction [(3R)-((2,3-dihydro-5-methyl-3-((4-morpholinyl)methyl)pyrrolo-(1,2,3-de)-1,4-benzoxazin-6-yl)(1-naphthalenyl))methanone results in increased positive regulation of reactive oxygen species biosynthetic process], in Decidua, Fibroblasts, Cells, Cultured (PMID 30502353)
- Acetylcysteine inhibits the reaction [4-cresol sulfate results in increased positive regulation of reactive oxygen species biosynthetic process], in Kidney Tubules, Proximal, Cell Line (PMID 23325087)
- Acetylcysteine inhibits the reaction [[4-cresol sulfate results in increased positive regulation of reactive oxygen species biosynthetic process] which results in increased abundance of Hydrogen Peroxide], in Kidney Tubules, Proximal, Cell Line (PMID 23325087)
- Acetylcysteine inhibits the reaction [4-hydroxy-7-oxo-5-heptenoic acid lactone results in increased positive regulation of reactive oxygen species biosynthetic process], in Retinal Pigment Epithelium, Cell Line (PMID 27806561)
- Acetylcysteine inhibits the reaction [(4-methyl-1-naphthyl)-(1-pentylindol-3-yl)methanone results in increased positive regulation of reactive oxygen species biosynthetic process], in Decidua, Fibroblasts, Cells, Cultured (PMID 30502353)
- Acetylcysteine inhibits the reaction [4-Nitroquinoline-1-oxide results in increased positive regulation of reactive oxygen species biosynthetic process], in Liver, Hepatocytes, Cell Line, Tumor (PMID 32942007)
- Acetylcysteine inhibits the reaction [4-(N-methyl-N-nitrosamino)-1-(3-pyridyl)-1-butanone results in increased positive regulation of reactive oxygen species biosynthetic process], in Lung, Cell Line, Tumor (PMID 28321046)
- Acetylcysteine inhibits the reaction [4-vinyl-2,6-dimethoxyphenol results in increased positive regulation of reactive oxygen species biosynthetic process], in HeLa Cells (PMID 30653946)
- Acetylcysteine inhibits the reaction [Acrylamide results in increased positive regulation of reactive oxygen species biosynthetic process], in Neural Stem Cells, Cell Line, Tumor (PMID 27634458)
- Acetylcysteine inhibits the reaction [Amsacrine results in increased positive regulation of reactive oxygen species biosynthetic process], in K562 Cells (PMID 37451322)
- Acetylcysteine inhibits the reaction [Antimony results in increased positive regulation of reactive oxygen species biosynthetic process], in Kidney Cortex, Kidney Tubules, Proximal, Epithelial Cells, Cell Line (PMID 38097005)
- [Acetylcysteine inhibits the reaction [Antimony results in increased positive regulation of reactive oxygen species biosynthetic process]] which results in increased expression of MCOLN1 protein, in Kidney Cortex, Kidney Tubules, Proximal, Epithelial Cells, Cell Line (PMID 38097005)
- Acetylcysteine inhibits the reaction [Aristolochic Acids results in increased positive regulation of reactive oxygen species biosynthetic process], in Kidney Tubules, Epithelial Cells, Cell Line (PMID 24792323)
- Acetylcysteine inhibits the reaction [Asbestos, Serpentine results in increased positive regulation of reactive oxygen species biosynthetic process], in Lung, Epithelial Cells, Cell Line, Tumor (PMID 24735948)
- Acetylcysteine inhibits the reaction [Biological Products results in increased positive regulation of reactive oxygen species biosynthetic process], in Mammary Glands, Human, Cell Line, Tumor (PMID 28219700)
- Acetylcysteine inhibits the reaction [bisphenol A results in increased positive regulation of reactive oxygen species biosynthetic process], in Liver (PMID 35622622)
- Acetylcysteine inhibits the reaction [bisphenol A results in increased positive regulation of reactive oxygen species biosynthetic process], in Placenta, Cell Line (PMID 37944787)
- Acetylcysteine inhibits the reaction [[bisphenol A results in increased positive regulation of reactive oxygen species biosynthetic process] which results in increased abundance of Malondialdehyde], in Placenta, Cell Line (PMID 37944787)
- Acetylcysteine inhibits the reaction [bisphenol S results in increased positive regulation of reactive oxygen species biosynthetic process], in Placenta, Cell Line (PMID 37944787)
- Acetylcysteine inhibits the reaction [[bisphenol S results in increased positive regulation of reactive oxygen species biosynthetic process] which results in increased abundance of Malondialdehyde], in Placenta, Cell Line (PMID 37944787)
- Acetylcysteine inhibits the reaction [brazilin results in increased positive regulation of reactive oxygen species biosynthetic process], in Tongue, Epithelial Cells, Cell Line, Tumor (PMID 28063998)
- Acetylcysteine inhibits the reaction [butylphen results in increased positive regulation of reactive oxygen species biosynthetic process], in Keratinocytes, Cells, Cultured (PMID 28836394)
- Acetylcysteine inhibits the reaction [[Cadmium Chloride co-treated with sodium arsenite] results in increased positive regulation of reactive oxygen species biosynthetic process], in Trophoblasts, Cell Line, Tumor (PMID 29408318)
- Acetylcysteine inhibits the reaction [Cadmium Chloride results in increased positive regulation of reactive oxygen species biosynthetic process], in HT29 Cells (PMID 31120230)
- [Acetylcysteine inhibits the reaction [Cadmium Chloride results in increased positive regulation of reactive oxygen species biosynthetic process]] inhibits the reaction [Cadmium Chloride results in increased phosphorylation of AKT1 protein], in HT29 Cells (PMID 31120230)
- [Acetylcysteine inhibits the reaction [Cadmium Chloride results in increased positive regulation of reactive oxygen species biosynthetic process]] inhibits the reaction [Cadmium Chloride results in increased phosphorylation of AKT2 protein], in HT29 Cells (PMID 31120230)
- [Acetylcysteine inhibits the reaction [Cadmium Chloride results in increased positive regulation of reactive oxygen species biosynthetic process]] inhibits the reaction [Cadmium Chloride results in increased phosphorylation of AKT3 protein], in HT29 Cells (PMID 31120230)
- Acetylcysteine inhibits the reaction [Cadmium results in increased positive regulation of reactive oxygen species biosynthetic process], in Trophoblasts, Cell Line, Tumor (PMID 29408318)
